MNXR165694: reaction in the MetaNetX namespace

Reaction: 2 oxidized [2Fe-2S]-[ferredoxin] + all-trans-violaxanthin + H2O = 2 reduced [2Fe-2S]-[ferredoxin] + all-trans-antheraxanthin + O2
Not balanced or not checked.
Compounds:
- oxidized [2Fe-2S]-[ferredoxin] (MNXM1089881; rheaG:10000)
- all-trans-violaxanthin (MNXM738452; chebi:35288), C40H56O4, charge 0, SMILES CC(/C=C/C=C(C)/C=C/[C@@]12O[C@]1(C)C[C@@H](O)CC2(C)C)=C\C=C\C=C(C)\C=C\C=C(C)\C=C\[C@@]12O[C@]1(C)C[C@@H](O)CC2(C)C
- H2O (WATER; mnx:WATER), H2O, charge 0, SMILES [H]O[H]
- reduced [2Fe-2S]-[ferredoxin] (MNXM1089882; rheaG:10001)
- all-trans-antheraxanthin (MNXM586; chebi:27867), C40H56O3, charge 0, SMILES CC1=C(/C=C/C(C)=C/C=C/C(C)=C/C=C/C=C(C)/C=C/C=C(C)/C=C/[C@@]23O[C@]2(C)C[C@@H](O)CC3(C)C)C(C)(C)C[C@H](O)C1
- O2 (MNXM735438; chebi:15379), O2, charge 0, SMILES O=O

The same reaction in each source database:
- Rhea 14937: all-trans-antheraxanthin + 2 reduced [2Fe-2S]-[ferredoxin] + O2 + 2 H(+) = all-trans-violaxanthin + 2 oxidized [2Fe-2S]-[ferredoxin] + H2O
